Transport, Extracellular in Klebsiella pneumoniae subsp. pneumoniae MGH 78578
Subsystem of iYL1228, a genome-scale metabolic model of Klebsiella pneumoniae subsp. pneumoniae MGH 78578. It holds 1 reaction and 1 gene.

1. Ethanolamine transport via diffusion  extracellular
   Ethanolamine [extracellular space] ⇌ Ethanolamine [cytosol]
   Genes: KPN_02768
   Rhea 32750, 32749; MetaNetX MNXR97974